Energy landscapes as a tool to integrate GPCR structure, dynamics and function
Energy landscapes as a tool to integrate GPCR structure, dynamics and function. Xavier Deupi, et al. Physiology (Bethesda). ;25(5):293-303. PMC3056154, F1

Ligands with different efficacies (inset) can modulate a given signaling pathway. Moreover, the efficacy of a drug may differ for different down stream signaling profiles. For instance, certain drugs induce routes involving signaling and regulatory proteins (e.g. Gi, arrestin) that complement the predominant pathway through Gs. In addition to ligand binding, other factors as lipid bilayer composition, pH and salt gradients, membrane potential, protein-protein interactions, either within the membrane (homo- or hetero-oligomerization and interaction with other membrane proteins) or with extracellular and intracellular partners, or post-translational modifications, as glycosilation, phosphorylation or acylation, can also influence the signaling behavior of the receptor.
